LCE3D: pathway-derived functional interactions
Reactome functional interaction network. Organism: Homo sapiens.

- LCE3D is acted on by [catalysis] CASP14.
- LCE3D is functionally linked, without direction, to [same complex, shared input] CDSN, CSTA, EVPL, IVL, LORICRIN, PI3, PPL, RPTN, SPRR1A, SPRR1B, SPRR2A, SPRR2B, SPRR2D, SPRR2E, SPRR2F, SPRR2G, SPRR3, TCHH, TGM1.